RHEA:34307: 4-nitrocatechol 4-monooxygenase

Enzyme classification: EC 1.14.13.166, 4-nitrocatechol 4-monooxygenase
Equation: 4-nitrocatechol + NADPH + O2 = 2-hydroxy-1,4-benzoquinone + nitrite + NADP(+) + H2O
Left side:
- 4-nitrocatechol [2-hydroxy-4-nitrophenolate]: CHEBI:57730; formula C6H4NO4, charge -1; SMILES O=[N+]([O-])c1ccc([O-])c(O)c1
- NADPH [NADPH(4−)]: CHEBI:57783; formula C21H26N7O17P3, charge -4; SMILES NC(=O)C1=CN([C@@H]2O[C@H](COP(=O)([O-])OP(=O)([O-])OC[C@H]3O[C@@H](n4cnc5c(N)ncnc54)[C@H](OP(=O)([O-])[O-])[C@@H]3O)[C@@H](O)[C@H]2O)C=CC1
- O2 [dioxygen]: CHEBI:15379; formula O2, charge 0; SMILES O=O
Right side:
- 2-hydroxy-1,4-benzoquinone [3,6-dioxocyclohexa-1,4-dien-1-olate]: CHEBI:58474; formula C6H3O3, charge -1; SMILES O=C1C=CC(=O)C([O-])=C1
- nitrite: CHEBI:16301; formula NO2, charge -1; SMILES O=N[O-]
- NADP(+) [NADP(3−)]: CHEBI:58349; formula C21H25N7O17P3, charge -3; SMILES NC(=O)c1ccc[n+]([C@@H]2O[C@H](COP(=O)([O-])OP(=O)([O-])OC[C@H]3O[C@@H](n4cnc5c(N)ncnc54)[C@H](OP(=O)([O-])[O-])[C@@H]3O)[C@@H](O)[C@H]2O)c1
- H2O [water]: CHEBI:15377; formula H2O, charge 0; SMILES O
Reaction SMILES (left to right): O=[N+]([O-])C1=CC=C([O-])C(O)=C1.NC(=O)C1=CN([C@@H]2O[C@H](COP(=O)([O-])OP(=O)([O-])OC[C@H]3O[C@@H](N4C=NC5=C4N=CN=C5N)[C@H](OP(=O)([O-])[O-])[C@@H]3O)[C@@H](O)[C@H]2O)C=CC1.O=O>>O=C1C=CC(=O)C([O-])=C1.O=N[O-].NC(=O)C1=CC=C[N+]([C@@H]2O[C@H](COP(=O)([O-])OP(=O)([O-])OC[C@H]3O[C@@H](N4C=NC5=C4N=CN=C5N)[C@H](OP(=O)([O-])[O-])[C@@H]3O)[C@@H](O)[C@H]2O)=C1.[H]O[H]
Status: approved, chemically balanced.
Gene Ontology function: GO:0018592 4-nitrocatechol 4-monooxygenase activity
Cross-references: MetaCyc RXN-11965

Enzymes curated in Swiss-Prot (2 proteins, 1 organisms):
- Rhodococcus opacus (Nocardia opaca): npcA, 4-nitrophenol 4-monooxygenase/4-nitrocatechol 2-monooxygenase, oxygenase component (Q6F4M8; experimental; PMID:9647818); npcB, 4-nitrophenol 4-monooxygenase/4-nitrocatechol 2-monooxygenase, reductase component (Q6F4M9; experimental; PMID:9647818)

Literature: PMID:9647818, PMID:15262926, PMID:8830701
